MNXR201756: reaction in the MetaNetX namespace

Reaction: propanoate [side 1] + dehydroepiandrosterone 3-sulfate [side 2] = propanoate [side 2] + dehydroepiandrosterone 3-sulfate [side 1]
Mass and charge balanced. Transport between compartments.
Compounds:
- propanoate (MNXM1094052; chebi:17272), C3H5O2, charge -1, SMILES CCC(=O)[O-]
- dehydroepiandrosterone 3-sulfate (MNXM736990; chebi:57905), C19H27O5S, charge -1, SMILES C[C@]12CC[C@H](OS(=O)(=O)[O-])CC1=CC[C@@H]1[C@@H]2CC[C@]2(C)C(=O)CC[C@@H]12

The same reaction in each source database:
- Rhea 72567: propanoate(out) + dehydroepiandrosterone 3-sulfate(in) = propanoate(in) + dehydroepiandrosterone 3-sulfate(out)
